Protein: pdiA
Species: Dictyostelium discoideum
Database: Gene Ontology annotations (dictyBase)
Regulator gene: DDB_G0277863, cAMP phosphodiesterase inhibitor

Repressed targets (1):
- pdsA (P12019), cAMP phosphodiesterase: target of enzyme inhibitor activity, direct assay, PMID 230476
